gedunin
Mus musculus, Comparative Toxicogenomics Database, MeSH C106014

Interactions in context:
- [gedunin co-treated with Glucose] binds to PPARA protein (PMID 18812576)
- gedunin inhibits the reaction [Glucose inhibits the reaction [Palmitoyl Coenzyme A analog binds to PPARA protein]] (PMID 18812576)
